Lithium gluconate
KEGG drug D08136
Also called: Lithioderm (TN)

[Properties]
- Formula: C6H11O7. Li
- Exact mass: 202.0665
- Mol weight: 202.11

[Efficacy]
- Anti-inflammatory (topical)

[Classification]
- Anatomical Therapeutic Chemical (ATC) classification > N NERVOUS SYSTEM > N05 PSYCHOLEPTICS > N05A ANTIPSYCHOTICS > N05AN Lithium > N05AN01 Lithium

[Comment]
- ATC code: N05AN01
- Chemical structure group: DG00903
- Product (DG00903): D00801<JP/US> D04749<US>

[Cross-references]
- CAS: 60816-70-8
- PubChem: 96024826
- LigandBox: D08136
- NIKKAJI: J268.297D
